# 3''-Adenylylspectinomycin
KEGG compound C03580

Properties
* Formula: C24H36N7O13P
* Exact mass: 661.2109
* Mol weight: 661.5555

Cross-references
* PubChem: 6372
* ChEBI: 138848
* NIKKAJI: J2.743.003A
